Pathway: L-histidine biosynthesis
Organism: Paramagnetospirillum magneticum (strain ATCC 700264 / AMB-1) (Magnetospirillum magneticum)

Class: Amino-acid biosynthesis

Sub-pathway: L-histidine from 5-phospho-alpha-D-ribose 1-diphosphate
Step 1 of 9: ATP phosphoribosyltransferase, gene hisG (amb3343), UniProt Q2W1X8, EC 2.4.2.17
  1-(5-phospho-beta-D-ribosyl)-ATP + diphosphate = 5-phospho-alpha-D-ribose 1-diphosphate + ATP [RHEA:18473]
  Location: Cytoplasm
  Evidence for the pathway: by sequence model
Step 1 of 9: ATP phosphoribosyltransferase regulatory subunit, gene hisZ (amb3191), UniProt Q2W2D0
  Location: Cytoplasm
  Function: Required for the first step of histidine biosynthesis. May allow the feedback regulation of ATP phosphoribosyltransferase activity by histidine.
  Evidence for the pathway: by sequence model
Step 2 of 9: Phosphoribosyl-ATP pyrophosphatase, gene hisE (amb4530), UniProt Q2VYJ1, EC 3.6.1.31
  1-(5-phospho-beta-D-ribosyl)-ATP + H2O = 1-(5-phospho-beta-D-ribosyl)-5'-AMP + diphosphate + H(+) [RHEA:22828]
  Location: Cytoplasm
  Evidence for the pathway: by sequence model
Step 3 of 9: Phosphoribosyl-AMP cyclohydrolase, gene hisI (amb2307), UniProt Q2W4W4, EC 3.5.4.19
  1-(5-phospho-beta-D-ribosyl)-5'-AMP + H2O = 1-(5-phospho-beta-D-ribosyl)-5-[(5-phospho-beta-D-ribosylamino)methylideneamino]imidazole-4-carboxamide [RHEA:20049]
  Cofactors: Mg(2+), Zn(2+)
  Location: Cytoplasm
  Function: Catalyzes the hydrolysis of the adenine ring of phosphoribosyl-AMP.
  Evidence for the pathway: by sequence model
Step 4 of 9: 1-(5-phosphoribosyl)-5-[(5-phosphoribosylamino)methylideneamino] imidazole-4-carboxamide isomerase, gene hisA (amb4532), UniProt Q2VYI9, EC 5.3.1.16
  1-(5-phospho-beta-D-ribosyl)-5-[(5-phospho-beta-D-ribosylamino)methylideneamino]imidazole-4-carboxamide = 5-[(5-phospho-1-deoxy-D-ribulos-1-ylimino)methylamino]-1-(5-phospho-beta-D-ribosyl)imidazole-4-carboxamide [RHEA:15469]
  Location: Cytoplasm
  Evidence for the pathway: by sequence model
Step 5 of 9: Imidazole glycerol phosphate synthase subunit HisF, gene hisF (amb4531), UniProt Q2VYJ0, EC 4.3.2.10
  5-[(5-phospho-1-deoxy-D-ribulos-1-ylimino)methylamino]-1-(5-phospho-beta-D-ribosyl)imidazole-4-carboxamide + L-glutamine = D-erythro-1-(imidazol-4-yl)glycerol 3-phosphate + 5-amino-1-(5-phospho-beta-D-ribosyl)imidazole-4-carboxamide + L-glutamate + H(+) [RHEA:24793]
  Location: Cytoplasm
  Evidence for the pathway: by sequence model
Step 6 of 9: Imidazoleglycerol-phosphate dehydratase, gene hisB (amb4534), UniProt Q2VYI7, EC 4.2.1.19
  D-erythro-1-(imidazol-4-yl)glycerol 3-phosphate = 3-(imidazol-4-yl)-2-oxopropyl phosphate + H2O [RHEA:11040]
  Location: Cytoplasm
  Evidence for the pathway: by sequence model
Step 7 of 9: Histidinol-phosphate aminotransferase, gene hisC (amb3974), UniProt Q2W047, EC 2.6.1.9
  L-histidinol phosphate + 2-oxoglutarate = 3-(imidazol-4-yl)-2-oxopropyl phosphate + L-glutamate [RHEA:23744]
  Cofactors: pyridoxal 5'-phosphate
  Evidence for the pathway: by sequence model
